MERTK: pathway-derived functional interactions
Reactome functional interaction network. Organism: Homo sapiens.

- MERTK is functionally linked, without direction, to [same complex, shared input] GAS6, PROS1.